Mechanistic illustration showed PLAA-METTL3-TRPC3 axis in ovarian cancer
PLAA suppresses ovarian cancer metastasis via METTL3-mediated m6A modification of TRPC3 mRNA. Zhangjin Shen, et al. Oncogene. 2022;41(35):4145-4158. PMC9418004, F8

In brief, PLAA degrades METTL3 by the ubiquitin-mediated degradation pathway, consequently leading to the destabilization of m6A-modified mRNAs, including the oncogenic gene TRPC3 which modulates intracellular calcium flux, which, therefore, restrains metastasis of ovarian cancer cells.

Candidate Homo sapiens genes, from OCR of the figure and alias matching: PLAA, METTL3, TRPC3
Candidate Mus musculus genes, from OCR of the figure and alias matching: Plaa, Mettl3, Trpc3
